Right Middle Cerebral Artery Infarction
Organism: Homo sapiens
Source: DisGeNet, disease

Members (33):
1. ADORA1, ALOX5, ATF3, C3, CCL2, CCL7, CXCL2, CXCR2, EDN1, FGF21, FOS, GABRA6, HSPD1, ICAM1, IGF1, IL11, IL1B, IL22, IL6, IL6ST, JUNB, MMP9, NGF, PLAT, PLAU, PLD1, S100A5, SERPINH1, SOD2, SPHK2, STAT3, TNFAIP6, XDH